Caption: Roles of PDPN in the tumor-metastatic cascade. Tumor metastasis is a multistep biological process termed the invasion-metastasis cascade. PDPN-mediated induction of epithelial to mesenchymal transition (EMT) reduces E-cadherin levels and promotes the dissemination of cancer cells from primary sites. PDPN recruits CD44 and MMP14 at filopodia, lamellipodia, and invadopodia and stimulates hyaluronan-binding and extracellular matrix (ECM) degradation, respectively. The intracellular actin cytoskeleton reorganization by PDPN also promotes cell motility. These events confer the migration/invasion phenotype and stimulate the intravasation. Note that PDPN expression is observed at the invasive front of the tumor’s collective invasion, which implies the importance of tumor–stroma interaction. PDPN-mediated platelet aggregation promotes survival of shear stress and immune attacks in the circulation. Furthermore, platelet-derived factors (PDGFs and TGF-β) also promote the tumor cell survival and plasticity. PDPN confers stemness, probably through the Rho-ROCK pathway, and promotes colonization in a distant organ. Furthermore, PDPN-positive CAFs construct the immunosuppressive TME by producing TGF-β, a potent immunosuppressive cytokine. Furthermore, PDPN is expressed in both CD4+ and CD8+ T cells and acts as a co-inhibitory receptor, which could control tumor immunity. Thus, PDPN is involved in multiple steps of the invasion-metastasis cascade.
Paper: Roles of Podoplanin in Malignant Progression of Tumor. Hiroyuki Suzuki, et al. Cells. 2022 Feb;11(3):575. PMC8834262, F2
Pathway figure: Podoplanin in Malignant Progression of Tumor
